Pathway figure: Metabolic pathway of glutathione (GSH) involving Gamma-glutamylcysteine synthetase (GCS), glutathione synthetase (GS) as well as the enzymatic cycling of GSH reductase (gor) and glutaredoxin (Grx) to facilitate the conversion of GSH to GSSG
Paper: Glutathionylspermidine in the Modification of Protein SH Groups: The Enzymology and Its Application to Study Protein Glutathionylation. Jason Ching-Yao Lin, et al. Molecules. 2015 Jan;20(1):1452-1474. PMC6272389, Figure 1

Caption: (a) Metabolic pathway of glutathione (GSH) involving γ-glutamylcysteine synthetase (GCS), glutathione synthetase (GS) as well as the enzymatic cycling of GSH reductase (gor) and glutaredoxin (Grx) to facilitate the conversion of GSH to GSSG. Reduction of P-SSG by Grx leads to a Grx-SSG intermediate that is further reduced by GSH to produce GSSG, which is reduced by gor (γEC: γ-glutamylcysteine). (b) The enzymatic steps involved in the biosynthesis of glutathionylspermidine and trypanothione []; b was originally published by Tetaud et al. [] © the American Society for Biochemistry and Molecular Biology.
